SEED subsystem: Na dependent energetics

Functional roles, each with the reactions it catalyses.

Malonate decarboxylase alpha subunit
  rxn12206: H+ + Malonate => CO2 + Acetate
Malonate decarboxylase beta subunit
  rxn12206: H+ + Malonate => CO2 + Acetate
Malonate decarboxylase delta subunit
  rxn12206: H+ + Malonate => CO2 + Acetate
Malonate decarboxylase gamma subunit
  rxn12206: H+ + Malonate => CO2 + Acetate

Class: Experimental Subsystems